Organism: Homo sapiens

Regulation collected from pathway and interaction resources:
hsa-miR-24-3p targets the mRNA of [this gene product] [miRTarBase; PMID 20816961]

Intercellular roles and location: intracellular

Target: DND1
Identifier: Q8IYX4
Protein name: Dead end protein homolog 1